Text mining of the figure suggests these Homo sapiens genes: BAX, CCNE1, MYC, NFKB1, PRSS50, CCNE2

Caption: Cardamonin suppresses chemotherapy-resistance in colon cancer cells via the TSP50/NF-κB pathway in vitro. TSP50, testes-specific protease 50; NF-κB, nuclear factor-κB; Bax, Bcl-2-associated X protein; c-MYC, Myc proto-oncogene protein.
Paper: Cardamonin reduces chemotherapy resistance of colon cancer cells via the TSP50/NF-κB pathway in vitro. Sen Lu, et al. Oncol Lett. 2018 Jun;15(6):9641-9646. PMC6004643, F7
Pathway figure: Cardamonin suppresses chemotherapy-resistance in colon cancer cells via the TSP50/NFKB pathway in vitro
